# E3 ubiquitin-protein ligase RBX1
KEGG ortholog K03868
Symbol: RBX1, ROC1
EC: 2.3.2.32

## Pathways
- Nucleotide excision repair (map03420)
- HIF-1 signaling pathway (map04066)
- Cell cycle (map04110)
- Cell cycle - yeast (map04111)
- Oocyte meiosis (map04114)
- Ubiquitin mediated proteolysis (map04120)
- Protein processing in endoplasmic reticulum (map04141)
- Wnt signaling pathway (map04310)
- Hedgehog signaling pathway - fly (map04341)
- TGF-beta signaling pathway (map04350)
- Circadian rhythm (map04710)
- Shigellosis (map05131)
- Human immunodeficiency virus 1 infection (map05170)
- Pathways in cancer (map05200)
- Renal cell carcinoma (map05211)

## Functional classification
- KEGG Orthology (KO) > Brite Hierarchies > Protein families: genetic information processing > Ubiquitin system
- KEGG Orthology (KO) > Brite Hierarchies > Protein families: genetic information processing > DNA repair and recombination proteins
- Enzymes > 2. Transferases > 2.3  Acyltransferases > 2.3.2  Aminoacyltransferases > 2.3.2.32  cullin-RING-type E3 NEDD8 transferase
- Ubiquitin system > Ubiquitin ligases (E3) > UBL E3 ligases
- Ubiquitin system > Ubiquitin ligases (E3) > Multi subunit type E3 > SCF complex > Ring finger protein
- Ubiquitin system > Ubiquitin ligases (E3) > Multi subunit type E3 > Cul2 complex > Ring finger protein
- Ubiquitin system > Ubiquitin ligases (E3) > Multi subunit type E3 > Cul3 complex > Ring finger protein
- Ubiquitin system > Ubiquitin ligases (E3) > Multi subunit type E3 > Cul4 complex > Ring finger protein
- Ubiquitin system > Ubiquitin ligases (E3) > Multi subunit type E3 > Cul7 complex > Ring finger protein
- Ubiquitin system > Ubiquitin ligases (E3) > Multi subunit type E3 > Cul8 complex > Ring finger protein
- Ubiquitin system > Ubiquitin ligases (E3) > Multi subunit type E3 > Cul9 complex > Ring finger protein
- DNA repair and recombination proteins > Eukaryotic type > SSBR (single strand breaks repair) > NER (nucleotide excision repair) > GGR (global genome repair) factors > Cul4-DDB2 complex
- DNA repair and recombination proteins > Eukaryotic type > SSBR (single strand breaks repair) > NER (nucleotide excision repair) > TCR (transcription coupled repair) factors > Cul4-CSA complex

## Genes in model organisms
- Homo sapiens (human): RBX1
- Mus musculus (house mouse): Rbx1
- Drosophila melanogaster (fruit fly): Roc1a, Roc1b
- Caenorhabditis elegans (nematode): rbx-1
- Saccharomyces cerevisiae (budding yeast): HRT1
- Arabidopsis thaliana (thale cress): AT3G42830, RBX1
- Rattus norvegicus (rat): Rbx1
- Danio rerio (zebrafish): rbx1
- Schizosaccharomyces pombe (fission yeast): rbx1
- Oryza sativa japonica (Japanese rice): 4326152, 4330476

## Cross-references
- COG: COG5194
- GO: 0019788

## References
- Kamura T et al. Rbx1, a component of the VHL tumor suppressor complex and SCF ubiquitin ligase. Science 284:657-61 (1999) doi:10.1126/science.284.5414.657
- Kamura T et al. The Rbx1 subunit of SCF and VHL E3 ubiquitin ligase activates Rub1 modification of cullins Cdc53 and Cul2. Genes Dev 13:2928-33 (1999) doi:10.1101/gad.13.22.2928
- Furukawa M et al. The CUL1 C-terminal sequence and ROC1 are required for efficient nuclear accumulation, NEDD8 modification, and ubiquitin ligase activity of CUL1. Mol Cell Biol 20:8185-97 (2000) doi:10.1128/mcb.20.21.8185-8197.2000
